Desmocollin-3 (gene DSC3, UniProt Q28060, BMDBP02713, locus 24q21-q22)

Organism: Bos taurus
Type: enzyme
General function: Involved in calcium ion binding
Specific function: Component of intercellular desmosome junctions. Involved in the interaction of plaque proteins and intermediate filaments mediating cell-cell adhesion. May contribute to epidermal cell positioning (stratification) by mediating differential adhesiveness between cells that express different isoforms.

Associated metabolites
Calcium